Protein: API5 (apoptosis inhibitor 5)
Organism: Homo sapiens
Source: PhosphoSitePlus regulatory sites
Protein type: Apoptosis; RNA-binding
UniProt: Q9BZZ5

Modified sites with a known effect (1):
- K251 acetylation: QAVPLFSkNVHSTRF | domain API5 | function: protein stabilization; intracellular localization | process: cell cycle regulation | note: nuclear localization | PMID 34385547
